MNXR188704: Prostaglandin F2alpha exchange

Reaction: prostaglandin F2alpha (MNXM1364070) [side 1] = prostaglandin F2alpha (MNXM1364070) [side 2]
Mass and charge balanced. Transport between compartments.
Compounds:
- prostaglandin F2alpha (MNXM1364070; chebi:57404), C20H33O5, charge -1, SMILES CCCCC[C@H](O)/C=C/[C@@H]1[C@@H](C/C=C\CCCC(=O)[O-])[C@@H](O)C[C@H]1O

The same reaction in each source database:
- BiGG EX_prostgf2_e (Prostaglandin F2alpha exchange): Prostaglandin F2alpha [model boundary] = Prostaglandin F2alpha [extracellular]
- BiGG PROSTGF2t (Prostaglandin uniport): Prostaglandin F2alpha [cytosol] = Prostaglandin F2alpha [extracellular]
- Rhea 50988: prostaglandin F2alpha(out) = prostaglandin F2alpha(in)
- ModelSEED rxn32895 (TR_met176_c_x): PGF2a [inside] = PGF2a [outside]
- ModelSEED rxn32899 (TR_met176_c_p): PGF2a [inside] = PGF2a [outside]
- VMH PROSTGF2t: prostaglandin F2alpha(1-) [extracellular] => prostaglandin F2alpha(1-) [cytosol]
